4beta-hydroxycholesterol + reduced [NADPH--hemoprotein reductase] + O2 = 4beta,7alpha-dihydroxycholesterol + oxidized [NADPH--hemoprotein reductase] + H2O + H(+)
Rhea reaction RHEA:46120

Participants:
- 4beta-hydroxycholesterol [4β-hydroxycholesterol]: CHEBI:85778; formula C27H46O2, charge 0; SMILES CC(C)CCC[C@@H](C)[C@H]1CC[C@H]2[C@@H]3CC=C4[C@@H](O)[C@@H](O)CC[C@]4(C)[C@H]3CC[C@]12C
- reduced [NADPH--hemoprotein reductase]: GENERIC:11964; reactive part FMNH2 (CHEBI:57618)
- O2 [dioxygen]: CHEBI:15379; formula O2, charge 0; SMILES O=O
- 4beta,7alpha-dihydroxycholesterol [4β,7α-dihydroxycholesterol]: CHEBI:85779; formula C27H46O3, charge 0; SMILES CC(C)CCC[C@@H](C)[C@H]1CC[C@H]2[C@@H]3[C@H](O)C=C4[C@@H](O)[C@@H](O)CC[C@]4(C)[C@H]3CC[C@]12C
- oxidized [NADPH--hemoprotein reductase]: GENERIC:11965; reactive part FMN (CHEBI:58210)
- H2O [water]: CHEBI:15377; formula H2O, charge 0; SMILES O
- H(+) [hydron]: CHEBI:15378; formula H, charge 1; SMILES [H+]
Reaction SMILES (left to right): [H][C@@]12C/C=C3/[C@@H](O)[C@@H](O)CC[C@]3(C)[C@@]1([H])CC[C@@]1(C)[C@@]2([H])CC[C@]1([H])[C@H](C)CCCC(C)C.CC1=C(C)C=C2C(=C1)NC1=C(NC(=O)NC1=O)N2C[C@H](O)[C@H](O)[C@H](O)COP(=O)([O-])[O-].O=O>>[H][C@]12CC[C@@]3(C)[C@@]([H])(CC[C@]3([H])[C@H](C)CCCC(C)C)[C@]1([H])[C@H](O)/C=C1/[C@@H](O)[C@@H](O)CC[C@@]12C.CC1=C(C)C=C2C(=C1)/N=C1/C(=O)[N-]C(=O)N=C1N2C[C@H](O)[C@H](O)[C@H](O)COP(=O)([O-])[O-].[H]O[H].[H+]
Status: approved, chemically balanced.

Enzymes curated in Swiss-Prot (5 proteins, 5 organisms):
- Homo sapiens (Human): CYP7A1, Cytochrome P450 7A1 (P22680; physiological direction left-to-right; experimental; PMID:12077124)
- Mus musculus (Mouse): Cyp7a1, Cytochrome P450 7A1 (Q64505; physiological direction left-to-right; by similarity)
- Oryctolagus cuniculus (Rabbit): CYP7A1, Cytochrome P450 7A1 (P51542; physiological direction left-to-right; by similarity)
- Rattus norvegicus (Rat): Cyp7a1, Cytochrome P450 7A1 (P18125; physiological direction left-to-right; by similarity)
- Sus scrofa (Pig): CYP7A1, Cytochrome P450 7A1 (O46491; physiological direction left-to-right; by similarity)

Literature: PMID:12077124
